2 reactions in ModelSEED biochemistry, ordered through shared intermediates.

1. NAD + 2 L-Glutamate <=> NADH + 2-Oxoglutarate + L-Glutamine + H+
  L-glutamate:NAD+ oxidoreductase (transaminating), rxn00069; EC 1.4.1.14; dG'0 11.6 +/- 1.6 kcal/mol (dGPredictor)
2. ATP + NH3 + L-Glutamate <=> ADP + Phosphate + L-Glutamine + H+
  L-Glutamate:ammonia ligase (ADP-forming), rxn00187; EC 6.3.1.2; dG'0 -4.1 +/- 0.6 kcal/mol (openTECR)

The MetaCyc pathway above is ammonia assimilation cycle I.
Classes: Ammonia Assimilation; L-glutamate Biosynthesis; L-glutamine Biosynthesis; Nitrogen Compound Metabolism; Proteinogenic Amino Acid Biosynthesis; Inorganic Nutrient Metabolism; Amino Acid Biosynthesis; Metabolic Clusters; Degradation/Utilization/Assimilation
Contained in: superpathway of ammonia assimilation (plants); L-glutamate and L-glutamine biosynthesis
Contains: L-glutamate biosynthesis IV; L-glutamine biosynthesis I